Possible Homo sapiens genes, matched automatically to the figure's text: FZD4, NMUR1, LPAR3, LGR6, MRGPRX3, MRGPRX4, GPR151, OXER1, GPRC6A, MRGPRX1, VN1R17P, GPR166P, GRM1, GRM2, GRM3, GRM4, GRM5, GRM6, GRM7, GRM8, CASR, GABBR1, GABBR2, GPR156, GPR158, GPR179, GPRC5A, GPRC5B, GPRC5C, GPRC5D, GRK1, GRK4, GRK5, GRK6, GRK7, GRK2, GRK3, PITX2, RIC8B, RIC8A

Caption: Schematic representation of the GPCR signaling pathway. Protein families belonging to similar functional categories are grouped as specified in the color legend.
Paper: The Evolution of the GPCR Signaling System in Eukaryotes: Modularity, Conservation, and the Transition to Metazoan Multicellularity. Alex de Mendoza, et al. Genome Biol Evol. 2014 Mar;6(3):606-619. PMC3971589, F1
Pathway figure: Evolution of the GPCR Signaling System in Eukaryotes: Modularity, Conservation, and the Transition to Metazoan Multicellularity
